SdhR regulon
Bordetella petrii DSM 12804, RegPrecise 3

Biological process: Tricarboxylic acid cycle
Regulator family: GntR/Others
Regulator locus tag: Bpet1819
Regulog: SdhR - Alcaligenaceae
Regulator type: Transcription factor
Size: 11 genes in 5 operons
Method: comparative genomics reconstruction; positions are relative to the first gene's start codon

Regulated operons:
Operon acnA
  Site: AGCCAAGTCTTACATAAGATATAAGA at -133 (score 5.8)
  acnA (Bpet3365): Aconitate hydratase (EC 4.2.1.3)
Operon acnB
  Site: ACCCAAGTCTTATATAAGATATAAGA at -105 (score 6.6)
  acnB (Bpet3354): Aconitate hydratase (EC 4.2.1.3)
Operon sdhR-sdhC-sdhD-sdhA-sdhB-COG2938-gltA
  Site: TCTTATATCTTATATAAGACATAAGA at -35 (score 7.8)
  sdhR (Bpet1819): Transcriptional regulator of TCA cycle, GntR family
  sdhC (Bpet1820): Succinate dehydrogenase cytochrome b-556 subunit
  sdhD (Bpet1821): Succinate dehydrogenase, hydrophobic subunit, cytochrome b556
  sdhA (Bpet1822): Succinate dehydrogenase flavoprotein subunit (EC 1.3.99.1)
  sdhB (Bpet1823): Succinate dehydrogenase iron-sulfur protein (EC 1.3.99.1)
  COG2938 (Bpet1824): succinate dehydrogenase iron-sulfur subunit
  gltA (Bpet1825): Citrate synthase (si) (EC 2.3.3.1)
Operon mdh
  Site: TCTTATGTCTTATATAAGATATAAGA at -162 (score 7.8)
  mdh (Bpet1818): Malate dehydrogenase (EC 1.1.1.37)
Operon aceA
  Site: TTTTTAGTCTTATATAAGAGAAGTGG at -126 (score 5.3)
  aceA (Bpet3251): Isocitrate lyase (EC 4.1.3.1)
